One subsystem of Published model iMP429_fixed, a genome-scale metabolic model of an organism that the file does not name: 26 reactions and 10 genes.
The model file names no subsystems; reactions are grouped by the subsystem or pathway that their identifiers have in BiGG, VMH, KEGG or MetaCyc, so a group may be only a fragment of its pathway.

- Acetate [extracellular space] + H+ [extracellular space] <-> Acetate [cytosol] + H+ [cytosol]. acetate reversible transport via proton symport, no gene assigned.
- L-Alanine [extracellular space] + H+ [extracellular space] <-> L-Alanine [cytosol] + H+ [cytosol]. L-alanine reversible transport via proton symport, no gene assigned.
- L-Arginine [extracellular space] + H+ [extracellular space] <-> L-Arginine [cytosol] + H+ [cytosol]. L-arganine reversible transport via proton symport, encoded by stu0583.
- Citrate [extracellular space] + H+ [extracellular space] <-> Citrate [cytosol] + H+ [cytosol]. citrate reversible transport via symport, no gene assigned.
- CO2 [extracellular space] <-> CO2 [cytosol]. CO2 transport out via diffusion, no gene assigned.
- L-Cysteine [extracellular space] + H+ [extracellular space] <-> L-Cysteine [cytosol] + H+ [cytosol]. L-cysteine reversible transport via proton symport, no gene assigned.
- Ethanol [extracellular space] <-> Ethanol [cytosol]. ethanol reversible transport, no gene assigned.
- Fe3+ [extracellular space] -> Fe3+ [cytosol]. iron III transport, encoded by stu1022.
- Glycolaldehyde [extracellular space] <-> Glycolaldehyde [cytosol]. Glycoaldehydye reversible transport, no gene assigned.
- Glycerol [cytosol] <-> Glycerol [extracellular space]. glycerol transport via channel, encoded by stu1671.
- H2O [extracellular space] <-> H2O [cytosol]. H2O transport via diffusion, no gene assigned.
- H+ [extracellular space] + potassium [extracellular space] <-> H+ [cytosol] + potassium [cytosol]. potassium reversible transport  via proton symport, encoded by (stu0264 and stu0314) or (stu0265 and stu0313).
- H+ [extracellular space] + Lactose [extracellular space] <-> H+ [cytosol] + Lactose [cytosol]. Lactose transport via proton symport, encoded by stu1398.
- H+ [extracellular space] + L-Lysine [extracellular space] <-> H+ [cytosol] + L-Lysine [cytosol]. L-lysine reversible transport via proton symport, no gene assigned.
- H+ [extracellular space] + L-Lactate [extracellular space] <-> H+ [cytosol] + L-Lactate [cytosol]. L-lactate reversible transport via proton symport, no gene assigned.
- ATP(4-) [cytosol] + H2O [cytosol] + Maltopentaose [extracellular space] -> ADP [cytosol] + H+ [cytosol] + Maltopentaose [cytosol] + phosphate [cytosol]. maltopentaose transport via ABC system, no gene assigned.
- ATP(4-) [cytosol] + H2O [cytosol] + Maltotetraose [extracellular space] -> ADP [cytosol] + H+ [cytosol] + Maltotetraose [cytosol] + phosphate [cytosol]. maltotetraose transport via ABC system (EC 3.6.3), no gene assigned.
- H+ [extracellular space] + L-Methionine [extracellular space] <-> H+ [cytosol] + L-Methionine [cytosol]. L-methionine reversible transport via proton symport, no gene assigned.
- Nicotinate [extracellular space] -> Nicotinate [cytosol]. Nicotinic acid uptake, no gene assigned.
- Ammonium [extracellular space] <-> Ammonium [cytosol]. ammonia transport via diffusion, encoded by stu0494.
- O2 [extracellular space] <-> O2 [cytosol]. O2 transport in via diffusion, no gene assigned.
- Formate [cytosol] + oxalate(2-) [extracellular space] <-> Formate [extracellular space] + oxalate(2-) [cytosol]. OxalateFormate antiporter, no gene assigned.
- H+ [extracellular space] + (R)-Pantothenate [extracellular space] <-> H+ [cytosol] + (R)-Pantothenate [cytosol]. Pantothenate reversible transport via proton symport, no gene assigned.
- H+ [extracellular space] + L-Proline [extracellular space] <-> H+ [cytosol] + L-Proline [cytosol]. L-proline reversible transport via proton symport, no gene assigned.
- H+ [extracellular space] + Succinate [extracellular space] <-> H+ [cytosol] + Succinate [cytosol]. succinate transport via proton symport, no gene assigned.
- Urea [extracellular space] <-> Urea [cytosol]. Urea transport via facilitate diffusion, encoded by stu0280.

Subsystem: Transport, extracellular